GadE-RcsB DNA binding transcriptional activator

Organism: Escherichia coli K-12

Subunits:
Transcriptional regulator GadE (gadE, UniProt P63204). Regulates the expression of several genes involved in acid resistance. Required for the expression of gadA and gadBC, among others, regardless of media or growth conditions. Binds directly to the 20 bp GAD box found in the control regions of both loci.
Transcriptional regulatory protein RcsB (rcsB, UniProt P0DMC7). Component of the Rcs signaling system, which controls transcription of numerous genes. RcsB is the response regulator that binds to regulatory DNA regions. Can function both in an RcsA-dependent or RcsA-independent manner. The system regulates expression of numerous genes, including genes involved in colanic acid capsule synthesis, biofilm formation, cell division and outer membrane proteins synthesis. Also involved, with GadE, in control of glutamate-dependent acid resistance, and, with BglJ, in derepression of the cryptic bgl operon. The RcsB-BglJ activity is probably independent of RcsB phosphorylation.

Reactions it takes part in:
RcsB + GadE => GadE-RcsB DNA binding transcriptional activator